Regulated entity: GABA-B receptor
Type: complex
Organism: Homo sapiens
Identifier: SIGNOR-C336
Members: GABBR2, GABBR1

Curated causal relations that act on it:
gamma-aminobutyric acid (small molecule) up-regulates the activity of GABA-B receptor (complex) by chemical activation.
  Evidence (PMID 9872316; Homo sapiens; brain): GABA (gamma-aminobutyric acid) is the main inhibitory neurotransmitter in the mammalian central nervous system, where it exerts its effects through ionotropic (GABA(A/C)) receptors to produce fast synaptic inhibition and metabotropic (GABA(B)) receptors to produce slow, prolonged inhibitory signals.
  Evidence (PMID 18790874; Homo sapiens): Gamma-Aminobutyric acid (GABA1), the major inhibitory neurotransmitter in the brain, exerts its action via ionotropic GABAA and metabotropic GABAB receptors. GABAA receptors (GABAA-Rs) are the major inhibitory receptors in the central nervous system (CNS).

GABBR1 (Gamma-aminobutyric acid type B receptor subunit 1) is a component of GABA-B receptor (complex).
  Evidence (PMID 9872316; Homo sapiens, HEK-293 cell; brain): Heterodimerization is required for the formation of a functional GABA(B) receptor. These results indicate that, in vivo, functional brain GABA(B) receptors may be heterodimers composed of GABA(B)R1 and GABA(B)R2.

GABBR2 (Gamma-aminobutyric acid type B receptor subunit 2) is a component of GABA-B receptor (complex).
  Evidence (PMID 9872316; Homo sapiens, HEK-293 cell; brain): Heterodimerization is required for the formation of a functional GABA(B) receptor. These results indicate that, in vivo, functional brain GABA(B) receptors may be heterodimers composed of GABA(B)R1 and GABA(B)R2.